Regulator: IFI27 (interferon alpha inducible protein 27)
Species: Homo sapiens
Database: CollecTRI2
Regulator class: candidate transcription cofactor
Content: signed links from curated resources and from text mining of abstracts (ExTRI2); counts in brackets are statements of an increase or a decrease

Activated targets (16):
- BAX (BCL2 associated X, apoptosis regulator): ExTRI2; PMID 18330707
- CASP3 (caspase 3): ExTRI2; PMID 36748518
- CD274 (CD274 molecule): ExTRI2; PMID 32963356
- CDH2 (cadherin 2): ExTRI2; PMID 30881116
- FN1 (fibronectin 1): ExTRI2; PMID 30881116
- FOS (Fos proto-oncogene, AP-1 transcription factor subunit): ExTRI2; PMID 30881116
- HADHA (hydroxyacyl-CoA dehydrogenase trifunctional multienzyme complex subunit alpha): ExTRI2; PMID 37544897
- JUN (Jun proto-oncogene, AP-1 transcription factor subunit): ExTRI2; PMID 30881116
- MIR215 (microRNA 215): ExTRI2; PMID 35346324
- MX1 (MX dynamin like GTPase 1): ExTRI2; PMID 19625466
- PMAIP1 (phorbol-12-myristate-13-acetate-induced protein 1): ExTRI2; PMID 24727952
- SDHB (succinate dehydrogenase complex iron sulfur subunit B): ExTRI2; PMID 37544897
- STAT1 (signal transducer and activator of transcription 1): ExTRI2; PMID 27777077
- STMN1 (stathmin 1): ExTRI2; PMID 26654769
- UCP1 (uncoupling protein 1): ExTRI2; PMID 29730295
- VEGFA (vascular endothelial growth factor A): ExTRI2; PMID 30881116

Repressed targets (12):
- ATF3 (activating transcription factor 3): ExTRI2; PMID 36748518
- CCNA2 (cyclin A2): ExTRI2; PMID 17947669
- CCND1 (cyclin D1): ExTRI2; PMID 27600331
- CDH1 (cadherin 1): ExTRI2; PMID 30881116
- CDK2 (cyclin dependent kinase 2): ExTRI2; PMID 17947669
- CDKN1B (cyclin dependent kinase inhibitor 1B): ExTRI2 (1 up, 1 down); PMID 22710721, 22856547
- CXCL10 (C-X-C motif chemokine ligand 10): ExTRI2; PMID 35346324
- ESR1 (estrogen receptor 1): ExTRI2 (0 up, 5 down); PMID 33117284, 22820506
- RIGI (RNA sensor RIG-I): ExTRI2; PMID 37187533
- RPS6KA1 (ribosomal protein S6 kinase A1): ExTRI2; PMID 25412313
- SKP2 (S-phase kinase associated protein 2): ExTRI2 (1 up, 1 down); PMID 21526108, 15281339
- TNF (tumor necrosis factor): ExTRI2 (2 up, 1 down); PMID 20545441

Targets with no sign in the literature, given a positive sign by the database's default rules (3):
- CASP8 (caspase 8): ExTRI2; PMID 35974384
- PSMB9 (proteasome 20S subunit beta 9): ExTRI2; PMID 27798858
- TNFSF10 (TNF superfamily member 10): ExTRI2; PMID 35974384
